MNXR182971: L-alanyl-tRNA(Ala):UDP-N-acetylmuramoyl-L-alanyl-D-glutamyl-L-lysyl-D-alanyl-D-alanine N6-alanyltransferase

Reaction: UDP-N-acetyl-alpha-D-muramoyl-L-alanyl-gamma-D-glutamyl-L-lysyl-D-alanyl-D-alanine + L-Alanyl-tRNA = UDP-N-acetylmuramoyl-L-alanyl-gamma-D-glutamyl-N6-(L-alanyl)-L-lysyl-D-alanyl-D-alanine + a tRNAAla
Not balanced or not checked.

The same reaction in each source database:
- ModelSEED rxn39471 (L-alanyl-tRNA(Ala):UDP-N-acetylmuramoyl-L-alanyl-D-glutamyl-L-lysyl-D-alanyl-D-alanine N6-alanyltransferase): UDPMurAc(oyl-L-Ala-D-gamma-Glu-L-Lys-D-Ala-D-Ala) + L-Alanyl-tRNA = UDP-N-acetylmuramoyl-L-alanyl-D-glutamyl-N6-(L-alanyl)-L-lysyl-D- alanyl-D-alanine + tRNA(Ala)
